# C40 Isoprenoids

SwissLipids class SLM:000508833.
Parent class: Isoprenoids
ChEBI: CHEBI:23044
Lipid structures in the class: 17